Category: Aminopeptidases
Organism: Homo sapiens
Source: HGNC, mainclass

Members (17):
ANPEP, DNPEP, ENPEP, ERAP1, ERAP2, LAP3, LNPEP, LVRN, METAP1, METAP1D, METAP2, NPEPL1, NPEPPS, RNPEP, XPNPEP1, XPNPEP2, XPNPEP3